amino sugar and nucleotide sugar metabolism in Clostridium acetobutylicum ATCC 824
Subsystem of OptFlux repository model iCAC490, a genome-scale metabolic model of Clostridium acetobutylicum ATCC 824. It holds 6 reactions and 3 genes.

reaction | equation | compartment | EC | gene rule | PMID
chitobiose N-acetylglucosaminohydrolase | H2O + Chitobiose <=> 2 N-Acetyl-D-Glucosamine | cytoplasm | 3.2.1.52 | CAC0182 | -
Protein-N(pai)-phosphohistidine:sugar N(pai)-phosphotransferase | N-Acetyl-D-Glucosamine + Protein N(pi)-phospho-L-histidine <=> N-Acetyl-D-glucosamine 6-phosphate + Protein histidine | cytoplasm | 2.7.1.69 | Unassigned | -
N-acetylmuramic acid 6-phosphate etherase | H2O + N-Acetylmuramic acid 6-phosphate|N-Acetylmuramic acid 6-phosphate|MurNAc 6-phosphate <=> 0.03 H+ + (R)-Lactate + N-Acetyl-D-glucosamine 6-phosphate | cytoplasm | 4.2.-.- | CAC0175 | -
Protein-N(pai)-phosphohistidine:sugar N(pai)-phosphotransferase | N-Acetylmuramate + Protein N(pi)-phospho-L-histidine <=> Protein histidine + N-Acetylmuramic acid 6-phosphate|N-Acetylmuramic acid 6-phosphate|MurNAc 6-phosphate | cytoplasm | 2.7.1.69 | Unassigned | -
UDP-N-acetyl-D-glucosamine 2-epimerase | H2O + UDP-N-acetyl-D-glucosamine <=> UDP + 0.28 H+ + N-Acetyl-D-mannosamine | cytoplasm | 5.1.3.14 | Unassigned | -
UDP-N-acetyl-D-glucosamine 2-epimerase | UDP-N-acetyl-D-glucosamine <=> UDP-N-acetyl-D-mannosamine | cytoplasm | 5.1.3.14 | Unassigned | -